Leucine, isoleucine and valine metabolism

Organism: Neospora caninum Liverpool
Source: Library of Apicomplexan Metabolic Pathways (LAMP)

The amino acids leucine, isoleucine and valine are essential amino acids for all apicomplexans as for humans. Coccidians such as Toxoplasma and Neospora possesses the pathway for degradation of branched chain amino acids leucine, isoleucine and valine, a pathway present in both animals and plants. This amino acids degradation pathway may well provide a source for acetyl-CoA for Krebs cycle in starving animals. The genomes of Neospora caninum and Toxoplasma gondii possess the genes for enzymes which catalyse the degradation of these branched chain amino acids into acetyl-CoA, (R)-methyl-malonyl-CoA and propionyl-CoA. The absence of mitochondrial pyruvate dehydrogenase complex suggests that this mitochondrial pathway may provide an alternative source of acetyl-CoA for TCA cycle in Neospora and Toxoplasma. Although propionyl-CoA, another product of this process is toxic, the 2-methylcitrate cycle can metabolise it to pyruvate. The only enzyme missing in N. caninum and T. gondii genomes is methylglutaconyl-CoA hydratase (4.2.1.18). Although the pathway is complete in Coccidia, Plasmodium species do not possess a complete pathway.
List of genes annotated as tRNA-Leu in N. caninum genome
List of genes annotated as tRNA-Ile in N. caninum genome
List of genes annotated as tRNA-Val in N. caninum genome

Sources and fates of metabolites:
- substrate L-Leucine, from Host
- product 3-hydroxyisovaleryl-CoA, used in Host?
- substrate L-Isoleucine, from Host
- product (R)-methylmalonyl-CoA, used in Host?
- substrate L-Valine, from Host
- product Propanoyl-CoA, used in 2-methylcitrate cycle
- substrate 2-oxoglutarate, from Pyruvate metabolism, Tricarboxylic acid (TCA) cycle
- product L-Glutamate, used in Glutamate metabolism
- substrate Thiamine diphosphate, from Thiamine salvage
- product Acetyl-CoA, used in Pyruvate metabolism, Tricarboxylic acid (TCA) cycle, Fatty acid elongation in the cytosol, Fatty acid elongation in the ER

Enzymes:
- 3-hydroxyisobutyrate dehydrogenase; EC Number: 1.1.1.31; Gene id: NCLIV_034890
- 3-hydroxyacyl-CoA dehydrogenase; EC Number: 1.1.1.35; Gene id: NCLIV_042220
- Methylmalonate-semialdehyde dehydrogenase; EC Number: 1.2.1.27; Gene id: NCLIV_055270
- Aldehyde dehydrogenase; EC Number: 1.2.1.3; Gene id: NCLIV_024060
- Aldehyde dehydrogenase; EC Number: 1.2.1.3; Gene id: NCLIV_040940
- 3-methyl-2-oxobutanoate dehydrogenase alpha chain (part of branched chain keto-acid dehydrogenase complex); EC Number: 1.2.4.4; Gene id: NCLIV_012850
- 3-methyl-2-oxobutanoate dehydrogenase alpha chain (part of branched chain keto-acid dehydrogenase complex); EC Number: 1.2.4.4; Gene id: NCLIV_016110
- 3-methyl-2-oxobutanoate dehydrogenase beta chain (part of branched chain keto-acid dehydrogenase complex); EC Number: 1.2.4.4; Gene id: NCLIV_057460
- Isovaleryl-CoA dehydrogenase; EC Number: 1.3.8.4; Gene id: NCLIV_020260
- Butyryl-CoA dehydrogenase; EC Number: 1.3.99.2; Gene id: NCLIV_048110
- Dihydrolipoyl dehydrogenase (part of branched chain keto-acid dehydrogenase complex); EC Number: 1.8.1.4; Gene id: NCLIV_044200
- 2-methyl-acetoacetyl-CoA thiolase; EC Number: 2.3.1.16; Gene id: NCLIV_033970
- Dihydrolipoyl transacylase (part of branched chain keto-acid dehydrogenase complex); EC Number: 2.3.1.168; Gene id: NCLIV_010320
- Acetyl-CoA C-acetyltransferase; EC Number: 2.3.1.9; Gene id: NCLIV_069850
- Leucyltransferase; EC Number: 2.3.2.6; Gene id: NCLIV_022350
- Branched-chain-amino-acid transaminase; EC Number: 2.6.1.42; Gene id: NCLIV_006760
- Branched-chain-amino-acid transaminase; EC Number: 2.6.1.42; Gene id: NCLIV_023450
- 3-hydroxyisobutyryl-CoA hydrolase; EC Number: 3.1.2.4; Gene id: NCLIV_000930
- 3-hydroxyisobutyryl-CoA hydrolase; EC Number: 3.1.2.4; Gene id: NCLIV_048430
- Hydroxymethylglutaryl-CoA lyase; EC Number: 4.1.3.4; Gene id: NCLIV_020790
- Enoyl-CoA hydratase; EC Number: 4.2.1.17; Gene id: NCLIV_012140
- Enoyl-CoA hydratase; EC Number: 4.2.1.17; Gene id: NCLIV_017550
- Enoyl-CoA hydratase; EC Number: 4.2.1.17; Gene id: NCLIV_022740
- Enoyl-CoA hydratase; EC Number: 4.2.1.17; Gene id: NCLIV_054880
- Methylglutaconyl-CoA hydratase; EC Number: 4.2.1.18; Gene id: Missing in annotation
- Leucine-tRNA ligase; EC Number: 6.1.1.4; Gene id: NCLIV_012860
- Leucine-tRNA ligase; EC Number: 6.1.1.4; Gene id: NCLIV_039310
- Isoleucine-tRNA ligase; EC Number: 6.1.1.5; Gene id: NCLIV_002610
- Valine-tRNA ligase; EC Number: 6.1.1.9; Gene id: NCLIV_007730
- Valine-tRNA ligase; EC Number: 6.1.1.9; Gene id: NCLIV_059740
- Acetoacetate-CoA ligase; EC Number: 6.2.1.16; Gene id: NCLIV_061250
- Methylcrotonoyl-CoA carboxylase; EC Number: 6.4.1.4; Gene id: NCLIV_036840
- other listed genes: NC_LIV_tRNA_080005, NC_LIV_tRNA_090001, NC_LIV_tRNA_100006
- other listed genes: NC_LIV_tRNA_140025
- other listed genes: NC_LIV_tRNA_020002, NC_LIV_tRNA_100021, NC_LIV_tRNA_110006
- other listed genes: NC_LIV_tRNA_130002, NC_LIV_tRNA_130010, NC_LIV_tRNA_140006
- other listed genes: NC_LIV_tRNA_140021
